Propanoate metabolism in Corynebacterium tuberculostearicum
Subsystem of Corynebacterium tuberculostearicum strain DSM 44922 (BioModels MODEL2407310001), a genome-scale metabolic model of Corynebacterium tuberculostearicum. It holds 15 reactions and 12 genes.
The model assigns no subsystems; reactions are grouped by the KEGG pathway of their KEGG reaction, so a group may be only a fragment of its pathway.

1. 3-ketoacyl-CoA thiolase (KAT1), EC 2.3.1.9
   Acetoacetyl-CoA + CoA => 2 Acetyl-CoA  (cytosol)

2. Acetyl-CoA carboxylase (ACCOAC), EC 6.4.1.2
   Acetyl-CoA + ATP + Bicarbonate => ADP + Malonyl CoA + Phosphate  (cytosol)
   Genes: rsmD [WP_005327804_1]

3. Malonyl-CoA Decarboxylase cytoplasmic (MCD), EC 4.1.1.9
   H+ + Malonyl CoA => Acetyl-CoA + CO2  (cytosol)
   Genes: WP_179387087.1 and WP_179387452.1 and WP_179387459.1 and WP_179387460.1

4. 3-oxopropionyl-CoA:NAD+ oxidoreductase (OCDOR)
   2 H+ + Malonyl CoA + NADPH => 3-oxopropionyl-CoA + H2O + NADP+  (cytosol)

5. 3-hydroxypropionyl-CoA:NADP+ oxidoreductase (HPCOR), EC 1.1.1.-
   3-oxopropionyl-CoA + H+ + NADPH => 3-Hydroxypropionyl-CoA + NADP+  (cytosol)

6. 3-Hydroxypropionyl-CoA hydro-lyase (HPHL), EC 4.2.1.116, 4.2.1.17
   3-Hydroxypropionyl-CoA <=> H2O + Propenoyl-CoA  (cytosol)

7. 2-methylcitrate dehydratase (MCITD), EC 4.2.1.79
   2-Methylcitrate => Cis-2-Methylaconitate + H2O  (cytosol)

8. 2-methylisocitrate dehydratase (MICITDr), EC 4.2.1.99
   Cis-2-Methylaconitate + H2O <=> Methylisocitrate  (cytosol)
   Genes: I6I74_RS11235 [WP_005324817_1]

9. Methylglyoxal synthase (MGSA), EC 4.2.3.3
   Dihydroxyacetone phosphate => Methylglyoxal + Phosphate  (cytosol)
   Genes: none (spontaneous)

10. Aldose reductase (methylglyoxal) (ALR2), EC 1.1.1.-
   H+ + Methylglyoxal + NADPH => Acetol cytosol + NADP+  (cytosol)
   Genes: I6I74_RS02715 [WP_005324040_1] or WP_179386408.1

11. 2-Oxobutanoate formate lyase (OBTFL), EC 2.3.1.54
   2-Oxobutanoate + CoA => Formate + Propanoyl-CoA  (cytosol)
   Genes: WP_005327293.1 or WP_179386916.1 or (WP_005327293.1 and WP_179386916.1)

12. Propionyl-CoA carboxylase (PPCOAC), EC 6.4.1.3
   ATP + Bicarbonate + Propanoyl-CoA => ADP + H+ + (S)-Methylmalonyl-CoA + Phosphate  (cytosol)
   Genes: WP_179387452.1 and WP_179387459.1 and WP_179387460.1

13. Methylmalonyl-CoA decarboxylase (MMCD), EC 4.1.1.41, 4.1.1.9
   H+ + (S)-Methylmalonyl-CoA => CO2 + Propanoyl-CoA  (cytosol)
   Genes: WP_179387087.1

14. Phosphate acetyltransferase (PTA2), EC 2.3.1.222, 2.3.1.8
   Phosphate + Propanoyl-CoA => CoA + Propanoyl phosphate  (cytosol)
   Genes: WP_179387028.1

15. Succinyl-CoA synthetase (ADP-forming) (SUCOAS), EC 6.2.1.5
   ATP + CoA + Succinate <=> ADP + Phosphate + Succinyl-CoA  (cytosol)
   Genes: WP_179386945.1

Genes: I6I74_RS02715, WP_179386408.1, WP_179387087.1, WP_179387452.1, WP_179387459.1, WP_179387460.1, I6I74_RS11235, WP_005327293.1, WP_179386916.1, WP_179387028.1, WP_179386945.1, rsmD